MNXR144996: Glutamine-fructose-6-phosphate transaminase

Reaction: alpha-D-glucosamine 6-phosphate (MNXM1104065) + L-glutamate (MNXM741173) = beta-D-fructose 6-phosphate (MNXM1107898) + L-glutamine (MNXM37)
Mass and charge balanced.
Compounds:
- alpha-D-glucosamine 6-phosphate (MNXM1104065; chebi:75989), C6H13NO8P, charge -1, SMILES [NH3+][C@@H]1[C@@H](O)[C@H](O)[C@@H](COP(=O)([O-])[O-])O[C@@H]1O
- L-glutamate (MNXM741173; chebi:29985), C5H8NO4, charge -1, SMILES [NH3+][C@@H](CCC(=O)[O-])C(=O)[O-]
- beta-D-fructose 6-phosphate (MNXM1107898; chebi:57634), C6H11O9P, charge -2, SMILES O=P([O-])([O-])OC[C@H]1O[C@](O)(CO)[C@@H](O)[C@@H]1O
- L-glutamine (MNXM37; chebi:58359), C5H10N2O3, charge 0, SMILES NC(=O)CC[C@H]([NH3+])C(=O)[O-]
EC numbers: 2.6.1.16 (glutamine--fructose-6-phosphate transaminase (isomerizing))

The same reaction in each source database:
- BiGG GF6PTA (Glutamine-fructose-6-phosphate transaminase): D-Glucosamine 6-phosphate + L-Glutamate = D-Fructose 6-phosphate + L-Glutamine
- KEGG R00768 (L-glutamine:D-fructose-6-phosphate isomerase (deaminating); L-glutamine:D-fructose-6-phosphate aminotransferase (hexose isomerizing)): L-Glutamine + D-Fructose 6-phosphate <=> L-Glutamate + D-Glucosamine 6-phosphate
- MetaCyc L-GLN-FRUCT-6-P-AMINOTRANS-RXN: L-glutamine + beta-D-fructofuranose 6-phosphate <=> L-glutamate + D-glucosamine 6-phosphate
- Rhea 13237: D-fructose 6-phosphate + L-glutamine = D-glucosamine 6-phosphate + L-glutamate
- ModelSEED rxn00555 (L-glutamine:D-fructose-6-phosphate isomerase (deaminating); Glucosamine--fructose-6-phosphate aminotransferase (isomerizing); L-Glutamine:D-fructose-6-phosphate aminotransferase (hexose; L-glutamine:D-fructose-6-phosphate aminotransferase (hexose isomerizing); R00768; glucosamine--fructose-6-phosphate aminotransferase (isomerizing); glutamine-fructose-6-phosphate transaminase; glutamine-fructose-6-phosphatetransaminase; isomerizing)): L-Glutamine + D-fructose-6-phosphate = L-Glutamate + D-Glucosamine phosphate
- ModelSEED rxn15064 (L-glutamine:D-fructose-6-phosphate isomerase (deaminating); D-fructose-6-phosphate amidotransferase; GlcN6P synthase; L-glutamine:D-fructose-6-phosphate aminotransferase (hexose isomerizing); R00768; glucosamine 6-phosphate synthase; glucosamine-6-phosphate isomerase (glutamine-forming); glucosaminephosphate isomerase; glutamine-fructose-6-phosphate transaminase (isomerizing); hexosephosphate aminotransferase): L-Glutamine + beta-D-Fructose 6-phosphate = L-Glutamate + D-Glucosamine phosphate
- ModelSEED rxn32367 (Glucosamine--fructose-6-phosphate aminotransferase (isomerizing); L-Glutamine:D-fructose-6-phosphate aminotransferase (hexose; L-glutamine:D-fructose-6-phosphate aminotransferase (hexose isomerizing); L-glutamine:D-fructose-6-phosphate isomerase (deaminating); glucosamine--fructose-6-phosphate aminotransferase (isomerizing); glutamine-fructose-6-phosphate transaminase; glutamine-fructose-6-phosphatetransaminase; isomerizing); rxn429_p): L-Glutamine + D-fructose-6-phosphate = L-Glutamate + D-Glucosamine phosphate
- ModelSEED rxn32369 (Glucosamine--fructose-6-phosphate aminotransferase (isomerizing); L-Glutamine:D-fructose-6-phosphate aminotransferase (hexose; L-glutamine:D-fructose-6-phosphate aminotransferase (hexose isomerizing); L-glutamine:D-fructose-6-phosphate isomerase (deaminating); glucosamine--fructose-6-phosphate aminotransferase (isomerizing); glutamine-fructose-6-phosphate transaminase; glutamine-fructose-6-phosphatetransaminase; isomerizing); rxn429_m): L-Glutamine + D-fructose-6-phosphate = L-Glutamate + D-Glucosamine phosphate
- ModelSEED rxn32371 (Glucosamine--fructose-6-phosphate aminotransferase (isomerizing); L-Glutamine:D-fructose-6-phosphate aminotransferase (hexose; L-glutamine:D-fructose-6-phosphate aminotransferase (hexose isomerizing); L-glutamine:D-fructose-6-phosphate isomerase (deaminating); glucosamine--fructose-6-phosphate aminotransferase (isomerizing); glutamine-fructose-6-phosphate transaminase; glutamine-fructose-6-phosphatetransaminase; isomerizing); rxn429_v): L-Glutamine + D-fructose-6-phosphate = L-Glutamate + D-Glucosamine phosphate
